CIN2 (SGD:S000006162)
GO-CAM causal activity model. Organism: Saccharomyces cerevisiae S288C.

Annotated activities:
- CIN2 has GTPase activator activity [direct assay: PMID 18376416]
- CIN2 acts in tubulin complex assembly [genetic interaction: PMID 9215891]
- CIN2 acts in protein folding [genetic interaction: PMID 2407611]
Other statements:
- CIN2 has no recorded location [no data found: GO_REF:0000015]